santalene biosynthesis II

Source: MetaCyc pathway diagram

Processes:
1. (2E,6E)-farnesyl diphosphate => (-)-exo-α-bergamotene + diphosphate
   catalysed by: santalene synthase; LaBERS; sesquiterpene synthase
2. (2E,6E)-farnesyl diphosphate => diphosphate + (S)-β-bisabolene
   catalysed by: santalene synthase; sesquiterpene synthase; (S)-β-macrocarpene synthase; γ-humulene synthase; δ-selinene synthase
3. (2E,6E)-farnesyl diphosphate => diphosphate + (-)-β-santalene
   catalysed by: santalene synthase
4. (2E,6E)-farnesyl diphosphate => (+)-α-santalene + diphosphate
   catalysed by: santalene synthase

Identifier: PWY-6836
